EC 4.3.2.6: gamma-L-glutamyl-butirosin B gamma-glutamyl cyclotransferase (BRENDA)
Reaction: gamma-L-glutamyl-butirosin B = butirosin B + 5-oxoproline
Class: Lyases > Carbon-nitrogen lyases > Amidine-lyases
Synonyms: btrG, gamma-glutamyl cyclotransferase, GGC
BRENDA pathways: kanamycin biosynthesis
KEGG pathways: Biosynthesis of secondary metabolites
MetaCyc pathways: butirosin biosynthesis

Protein:
- Niallia circulans, Niallia circulans NR3312 [Nudelman 2008, Llewellyn 2007]

Substrates and products:
- gamma-L-glutamyl-butirosin B -> butirosin B + 5-oxoproline; Niallia circulans, Niallia circulans NR3312 [Nudelman 2008, Llewellyn 2007]
- gamma-L-glutamyl-butirosin B => butirosin B + 5-oxoproline; Niallia circulans [Nudelman 2008]

Function:
- metabolism (the enzyme is responsible for the deprotection of the gamma-L-glutamyl-(S)-4-amino-2-hydroxybutyrate side chain following transfer onto ribostamycin); Niallia circulans [Llewellyn 2007]

Subunits:
- monomer (1 * 18100, calculated from amino acid sequence); Niallia circulans [Llewellyn 2007]
- monomer (1 * 20093, His-tagged enzyme, LC-ESI mass spectrometry); Niallia circulans [Llewellyn 2007]

Molecular weight:
- 18100 Da (1 * 18100, calculated from amino acid sequence); Niallia circulans [Llewellyn 2007]
- 20093 Da (1 * 20093, His-tagged enzyme, LC-ESI mass spectrometry); Niallia circulans [Llewellyn 2007]

Cloning:
- expressed in Escherichia coli BL21(DE3) cells; Niallia circulans [Llewellyn 2007]

Purification:
- Ni2+-NTA affinity column chromatography; Niallia circulans [Llewellyn 2007]

Names used:
- btrG; Niallia circulans [Nudelman 2008, Llewellyn 2007]
- gamma-glutamyl cyclotransferase; Niallia circulans [Llewellyn 2007]
- GGC; Niallia circulans [Llewellyn 2007]

References:
[Nudelman 2008] Nudelman, I.; Chen, L.; Llewellyn, N.; Sahraoui, E.; Cherniavsky, M.; Spencer, J.; Baasova, T. Combined chemical-enzymatic assembly of aminoglycoside derivatives with N-1-AHB side chain (2008), Adv. Synth. Catal., 350, 1682-1688.
[Llewellyn 2007] Llewellyn, N.M.; Li, Y.; Spencer, J.B. Biosynthesis of butirosin: transfer and deprotection of the unique amino acid side chain (2007), Chem. Biol., 14, 379-386.